EC 3.1.2.2: palmitoyl-CoA hydrolase (BRENDA) (part 4 of 5)

Ofman, R.; el Mrabet, L.; Dacremont, G.; Spijer, D.; Wanders, R.J.A. Demonstration of dimethylnonanoyl-CoA thioesterase activity in rat liver peroxisomes followed by purification and molecular cloning of the thioesterase involved (2002), Biochem. Biophys. Res. Commun., 290, 629-634.
Organisms: Rattus norvegicus
Protein: Acot8 (Q8VHK0)
Natural substrates and products: 4,8-dimethylnonanoyl-CoA + H2O; comment, then products: involved in pristanic acid beta-oxidation, scheme of the pathway CoA + 4,8-dimethylnonanoate; 4,8-dimethylnonanoyl-CoA + H2O; comment, then products: hydrolysis allows transport of 4,8-dimethylnonanoate from peroxisomes to mitochondria for full oxidation CoA + 4,8-dimethylnonanoate
Substrates and products: 4,8-dimethylnonanoyl-CoA + H2O -> CoA + 4,8-dimethylnonanoate; 4,8-dimethylnonanoyl-CoA + H2O involved in pristanic acid beta-oxidation, scheme of the pathway; products: CoA + 4,8-dimethylnonanoate; 4,8-dimethylnonanoyl-CoA + H2O hydrolysis allows transport of 4,8-dimethylnonanoate from peroxisomes to mitochondria for full oxidation; products: CoA + 4,8-dimethylnonanoate
Localisation: peroxisome
Source tissue: liver
Subunits: x * 35000, SDS-PAGE
Molecular weight: 35000 x * 35000, SDS-PAGE
Temperature optimum: 37 assay at
Cloning: DNA sequence determination and analysis, expression in Escherichia coli fused to maltose-binding protein
Purification: partial purification of the 4,8-dimethylnonanoyl-CoA hydrolysing enzyme from liver peroxisomes
pH Optimum: 7.8 assay at

Kim, B.S.; Cropp, T.A.; Beck, B.J.; Sherman, D.H.; Reynolds, K.A. Biochemical evidence for an editing role of thioesterase II in the biosynthesis of the polyketide pikromycin (2002), J. Biol. Chem., 277, 48028-48034.
Organisms: Streptomyces venezuelae
Protein: pikAV (Q9ZGI1) (thioesterase II, gene pikAV)
Natural substrates and products: involved in the biosynthesis of the polyketide pikromycin
Substrates and products: acetyl-CoA + H2O -> CoA + acetate (poor substrate); acyl-CoA + H2O -> CoA + a carboxylate; butyryl-[acyl-carrier protein] + H2O -> butanoate + acyl-carrier protein; malonyl-CoA + H2O -> CoA + malonate; n-butyryl-CoA + H2O -> CoA + n-butanoate; propionyl-CoA + H2O -> CoA + propionate; propionyl-[acyl-carrier protein] + H2O -> propionate + acyl-carrier protein
Cloning: expression in Escherichia coli BL21 as His-tagged protein
Purification: recombinant from Escherichia coli BL21 as His-tagged enzyme, to homogeneity

Hunt, M.; Lindquist, P.J.G.; Nousiainen, S.; Svensson, T.L.T.; Diczfalusy, U.; Alexson, S.E.H. Cloning and regulation of peroxisome proliferator-induced acyl-CoA thioesterases from mouse liver (1999), Adv. Exp. Med. Biol., 466, 195-200.
Organisms: Mus musculus
Protein: isozymes: cytosolic CTE-I, mitochondrial MTE-I
Natural substrates and products: enzyme regulation by dietary manipulation
Substrates and products: acyl-CoA + H2O -> CoA + a carboxylate
Activators (+): Clofibrate (peroxisome proliferator); Clofibrate (isozymes CTE-I and MTE-I are induced, induction is completely dependent on PPARalpha); di(2-ethylhexyl)phthalate (peroxisome proliferator); di(2-ethylhexyl)phthalate (induction of enzyme expression)
Localisation: cytosol (isozyme CTE I); mitochondrion (isozyme MTE I)
Source tissue: brain (expression of isozyme CTE-I, not MTE-I); brown adipose tissue (expression of isozyme CTE-I and MTE-I); heart (expression of isozyme CTE-I and MTE-I); kidney (isozymes CTE-I and MTE-I expression); liver (isozyme CTE-I expression, low amount of isozyme MTE-I); muscle (low expression of isozyme MTE-I); testis (expression of isozyme CTE-I, not MTE-I); white adipose tissue (expression of isozyme CTE-I and MTE-I)
Cloning: isozymes CTE-I and MTE-I, DNA sequence and promotor analysis

Lo, Y.C.; Lee, Y.L.; Shaw, J.F.; Liaw, Y.C. Crystallization and preliminary X-ray crystallographic analysis of thioesterase I from Escherichia coli (2000), Acta Crystallogr. Sect. D, 56, 756-757.
Organisms: Escherichia coli
Reaction and mechanism: palmitoyl-CoA + H2O = CoA + palmitate (specific catalyzation of the deacylation of long-chain fatty acyl-CoA thioesters, enzyme possesses a Ser-His-Asp catalytic triad)
Substrates and products: palmitoyl-CoA + H2O -> CoA + palmitate
Crystal structure: purified recombinant His-tagged enzyme, 76.8 mg/ml, hanging-drop vapour-diffusion method, protein solution: 10 mM sodium phosphate, pH 7.0, plus equal volme of reservoir solution: 0.2 M ammonium sulfate, 27% w/w PEG-MME 5K, 0.1 M 2-[N-morpholino]ethanesulfonic acid, pH 6.5, room temperature, crystals appeared after 7-21 d, X-ray diffraction structure determination and analysis at 2.4 A resolution
Names used: thioesterase I

Yamada, J.; Kuramochi, Y.; Takagi, M.; Watanabe, T.; Suga, T. Human brain acyl-CoA hydrolase isoforms encoded by a single gene (2002), Biochem. Biophys. Res. Commun., 299, 49-56.
Organisms: Homo sapiens
Protein: ACOT7 (O00154) (brain-specific enzyme, several isoforms)
Substrates and products: palmitoyl-CoA + H2O -> CoA + palmitate
Localisation: cytosol (several isoforms are differentially located in the subcellular compartments); mitochondrion (several isoforms are differentially located in the subcellular compartments)
Source tissue: brain (brain-specific enzyme, several isoforms); palmitoyl-CoA hydrolase activity is widespread in all tissues
Cloning: gene BACH comprises 13 exons through alternative use of exons and splicing, DNA and amino acid sequence determination, expression as green-fluorescent-protein fusion protein in Neuro-2a cells
Names used: BACH; brain acyl-CoA hydrolase

Ramos, K.L.; Colquhoun, A. Evidence for the involvement of polyunsaturated fatty acids in the regulation of long-chain acyl CoA thioesterases and peroxisome proliferation in rat carcinosarcoma (2001), Cell Biochem. Funct., 19, 1-9.
Organisms: Rattus norvegicus
Protein: male Wistar rats, isozymes CTE-I, MTE-I, and PTE-I
Natural substrates and products: oleoyl-CoA + H2O -> CoA + oleate; palmitoyl-CoA + H2O -> CoA + palmitate; stearoyl-CoA + H2O -> CoA + stearate
Activators (+): polyunsaturated fatty acids (diet rich in polyunsaturated fatty acids increase in enzyme activity in Walker 256 tumour along with an increase in peroxisome number in the tissue)
Specific activity: effects of diet conditions on enzyme activity; 0.000048-0.000058 µmol/min/mg (Walker 256 tumour, normal chow, substrate stearoyl-CoA); 0.000072 µmol/min/mg (Walker 256 tumour, normal chow, substrate palmitoleoyl-CoA); 0.000095-0.000111 µmol/min/mg (Walker 256 tumour, normal chow, substrate oleoyl-CoA); 0.000133-0.000142 µmol/min/mg (Walker 256 tumour, normal chow, substrate palmitoyl-CoA)
Localisation: peroxisome (peroxisomal isozyme PTE-I)
Source tissue: carcinosarcoma cell; LLC-WRC 256 cell (cell line derived from Walker 256 tumour); Walker carcinoma 256 cell (only peroxisomal isozyme, no mitochondrial and cytosolic isozyme activity)
pH optimum: 7.4 (assay at)
Temperature optimum: 25 °C (assay at)
Names used: long-chain acyl CoA thioesterase

Lozano, R.C.; Maloberti, P.; Mendez, C.F.; Paz, C.; Podesta, E.J. ACTH regulation of mitochondrial acyl-CoA thioesterase activity in Y1 adrenocortical tumour cells (2002), Endocr. Res., 28, 331-337.
Organisms: Mus musculus
Natural substrates and products: arachidonoyl-CoA + H2O -> arachidonic acid + CoA (enzyme is involved in steroidogenesis, overview)
Substrates and products: arachidonoyl-CoA + H2O -> arachidonic acid + CoA; palmitoyl-CoA + H2O -> CoA + palmitate
Activators (+): ACTH (stimulation of mitochondrial enzyme activity)
Inhibitors (-): nordihydroguaiaretic acid (inhibition of acyl-CoA thioesterase and mitochondrial arachidonic acid-related thioesterase)
Localisation: mitochondrion (arachidonic acid-related thioesterase)
Source tissue: Y-1 cell (adrenocortical tumour cell line)
Post-translational modification: phosphoprotein
pH optimum: 7.4 (assay at)
Names used: acyl-CoA thioesterase; arachidonic acid-related esterase

Kuramochi, Y.; Nishimura, S.; Takagi-Sakuma, M.; Watanabe, T.; Kuroda, J.; Hiratsuka, K.; Nagae, Y.; Suga, T.; Yamada, J. Immunohistochemical localization of acyl-CoA hydrolase/thioesterase multigene family members to rat epithelia (2002), Histochem. Cell Biol., 117, 211-217.
Organisms: Rattus norvegicus
Protein: Acot2 (O55171), Acot1 (O88267) (Acot2 (O55171): male Wistar rats; Acot1 (O88267): male Wistar rats)
Substrates and products: palmitoyl-CoA + H2O -> CoA + palmitate
Activators (+): Clofibrate (2fold induction in the kidney, 130fold induction in the liver)
Localisation: cytosol (cytoslic isozyme CTE-I); mitochondrion (mitochondrial isozyme MTE-I)
Source tissue: brain; brown adipose tissue; heart; kidney (highest content); liver; tissue distribution; testis
Subunits: x * 45000; x * 46000
Molecular weight: 45000 Da (x * 45000); 46000 Da (x * 46000)

Hunt, M.C.; Nousiainen, S.E.; Huttunen, M.K.; Orii, K.E.; Svensson, L.T.; Alexson, S.E. Peroxisome proliferator-induced long chain acyl-CoA thioesterases comprise a highly conserved novel multi-gene family involved in lipid metabolism (1999), J. Biol. Chem., 274, 34317-34326.
Organisms: Mus musculus
Protein: Acot1 (O55137) (genes CTE-I, MTE-I, PTE-Ia and PTE-Ib with different subcellular localization and corresponding targeting sequence, phylogenetic study)
Substrates and products: palmitoyl-CoA + H2O -> CoA + palmitate
Localisation: cytosol (isozyme CTE-I); mitochondrion (isozyme MTE-I); peroxisome (isozymes PTE-Ia and PTE-Ib)
Source tissue: adrenal gland (strong expression of MTE-I, expression of CTE-I, PTE-Ib, and PTE-Ia); brain (major isozyme is CTE-I, poor expression of MTE-I, expression of PTE-Ia, no expression of PTE-Ib); brown adipose tissue (strong expression of MTE-I, expression of CTE-I, PTE-Ib, and PTE-Ia); heart (strong expression of MTE-I, expression of CTE-I and PTE-Ia, no expression of PTE-Ib); intestine (weak expression of MTE-I, expression of CTE-I, PTE-Ib, and PTE-Ia); kidney (major isozyme is CTE-I, strong expression of MTE-I, expression of PTE-Ia and PTE-Ib); liver (major isozyme is CTE-I, only weak expression of PTE-Ia, expression of PTE-Ib, no expression of MTE-I); lung (major isozyme is CTE-I, strong expression of MTE-I, expression of PTE-Ia, no expression of PTE-Ib); muscle (strong expression of MTE-I, only weak expression of CTE-I, expression of PTE-Ia, no expression of PTE-Ib); spleen (strong expression of MTE-I, expression of CTE-I and PTE-Ia, no expression of PTE-Ib); testis (major isozyme is CTE-I, poor expression of MTE-I, expression of PTE-Ia, no expression of PTE-Ib); white adipose tissue (strong expression of MTE-I, expression of CTE-I, PTE-Ib, and PTE-Ia)
Cloning: genes CTE-I, MTE-I, PTE-Ia and PTE-Ib, DNA and amino acid sequence determination and analysis, promotor cloning, genes possess targeting sequences for subcellular compartment localization, genes are organized in a narrow cluster on chromosome 12, expression of CTE-I in HepG2 cells
Names used: acyl-CoA thioesterase; CTE-I; long-chain acyl-CoA thioesterase; MTE-I; PTE-Ia; PTE-Ib

Kuramochi, Y.; Takagi-Sakuma, M.; Kitahara, M.; Emori, R.; Asaba, Y.; Sakaguchi, R.; Watanabe, T.; Kuroda, J.; Hiratsuka, K.; Nagae, Y.; Suga, T.; Yamada, J. Characterization of mouse homolog of brain acyl-CoA hydrolase: molecular cloning and neuronal localization (2002), Mol. Brain Res., 98, 81-92.
Organisms: Mus musculus
Protein: Acot7 (Q91V12) (brain-specific isozyme, 3 isozymes with differences in the 5'-end sequences, overview)
Substrates and products: palmitoyl-CoA + H2O -> CoA + palmitate (broad substrate specificity for long-chain acyl-CoA substrates)
Localisation: cytosol
Source tissue: brain (central and peripheric nervous system, brain-specific isozyme); cerebral cortex (brain-specific isozyme); large intestine (brain-specific isozyme); palmitoyl-CoA hydrolase activity is widespread in all tissues; neuron (cell body and neurites, brain-specific isozyme); testis (brain-specific isozyme); thymus (brain-specific isozyme)
Subunits: x * 43000-50000, 3 isozymes of BACH, SDS-PAGE
Cloning: 3 isozymes with differences in the 5'-end sequences, DNA and amino acid sequence determination and analysis, gene structure, functional expression in Escherichia coli BL21(DE3), expression in neuroblastoma cell line Neuro-2a
Names used: BACH; brain acyl-CoA hydrolase

Takagi, M.; Yamakawa, H.; Watanabe, T.; Suga, T.; Yamada, J. Inducible expression of long-chain acyl-CoA hydrolase gene in cell cultures (2003), Mol. Cell. Biochem., 252, 379-385.
Organisms: Mus musculus
Natural substrates and products: palmitoyl-CoA + H2O -> CoA + palmitate (the enzyme affects specifically cellular systems and functions, but not all acyl-CoA-utilizing processes, overexpression leads to reduction of growth rate but not to phospholipid synthesis)
Substrates and products: palmitoyl-CoA + H2O -> CoA + palmitate
Source tissue: brain; neuron
Cloning: BACH, stable expression in C3H 10T1/2 fibroblastic cell line using an mifepristone (RU486)-inducible expression system as C-terminally MYC-tagged enzyme
Names used: BACH; long-chain acyl-CoA hydrolase

Yamada, J.; Kuramochi, Y.; Takagi, M.; Suga, T. Expression of acyl-CoA hydrolase in the developing mouse brain (2004), Neurosci. Lett., 355, 89-92.
Organisms: Mus musculus
Substrates and products: palmitoyl-CoA + H2O -> CoA + palmitate
Localisation: cytosol; cytosol (brain acyl-CoA hydrolase)
Source tissue: brain (major isozyme brain acyl-CoA hydrolase, enzyme expression level during pre- and post-natal brain development); brain (expression in a neuron-specific manner. The level of the major 43000 Da isoform is low until embryonic day 12.5, elevates to a peak 7 days after birth. Thereafter, it declines somewhat and reaches a steady-state level in adulthood); embryo (enzyme is induced during embryogenesis in association with neuronal differentiation)
Subunits: x * 43000-50000, BACH isozymes
pH optimum: 7.5 (assay at)
Temperature optimum: 30 °C (assay at)
Names used: acyl-CoA hydrolase; BACH; brain acyl-CoA hydrolase; long-chain acyl-CoA thioesterase

Sakuma, S.; Fujimoto, Y.; Sawada, T.; Saeki, K.; Akimoto, M.; Fujita, T. Existence of acyl-CoA hydrolase-mediated pathway supplying arachidonic acid for prostaglandin synthesis in microsomes from rabbit kidney medulla (1999), Prostaglandins, 57, 63-72.
Organisms: Oryctolagus cuniculus
Natural substrates and products: arachidonoyl-CoA + H2O -> CoA + arachidonate (enzyme provides arachidonic acid for prostaglandin synthesis in microsomes of kidney medulla)
Substrates and products: arachidonoyl-CoA + H2O -> CoA + arachidonate; palmitoyl-CoA + H2O -> CoA + palmitate
Inhibitors (-): lysophosphatidylcholine
Specific activity: 0.16 µmol/min/mg (kidney cortex microsomes, substrate palmitoyl-CoA); 0.21 µmol/min/mg (kidney cortex microsomes, substrate arachidonoyl-CoA); 0.26 µmol/min/mg (kidney medulla microsomes, substrate palmitoyl-CoA); 0.28 µmol/min/mg (kidney cortex cytosol, substrate palmitoyl-CoA); 0.35 µmol/min/mg (kidney medulla microsomes, substrate arachidonoyl-CoA); 0.46 µmol/min/mg (kidney medulla cytosol, substrate palmitoyl-CoA); 0.47 µmol/min/mg (kidney cortex cytosol, substrate arachidonoyl-CoA); 0.54 µmol/min/mg (kidney medulla cytosol, substrate arachidonoyl-CoA)
Localisation: cytosol; microsome
Source tissue: kidney (medulla)
pH optimum: 8 (assay at)
Temperature optimum: 37 °C (assay at)
Names used: acyl-CoA hydrolase; acyl-coenzyme A hydrolase

Kuznetsova, E.; Proudfoot, M.; Sanders, S.A.; Reinking, J.; Savchenko, A.; Arrowsmith, C.H.; Edwards, A.M.; Yakunin, A.F. Enzyme genomics: Application of general enzymatic screens to discover new enzymes (2005), FEMS Microbiol. Rev., 29, 263-279.
Organisms: Escherichia coli
Protein: entH (P0A8Y8), yciA (P0A8Z0), ybgC (P0A8Z3), yeiG (P33018), menH (P37355), yjfP (P39298), ybhC (P46130), ybfF (P75736), ypfH (P76561), menI (P77781)
Substrates and products: malonyl-CoA + H2O -> malonate + CoA; p-nitrophenyl butyrate + H2O -> p-nitrophenol + butanoate; palmitoyl-CoA + H2O -> palmitate + CoA
Stability: stable
Storage: 4°C, 5% glycerol, 0.5 M NaCl, pH 7.5, no loss in activity after several months
Names used: esterase; thioesterase

Serek, R.; Forwood, J.K.; Hume, D.A.; Martin, J.L.; Kobe, B. Biochemical and molecular characterization of ACH2, an acyl-CoA thioesterase from Arabidopsis Thaliana (2006), Acta Crystallogr. Sect. F, 62, 133-135.
Organisms: Mus musculus
Protein: Acot7 (Q91V12)
Localisation: cytosol
Source tissue: brain
Crystal structure: vapour diffusion using PEG 2000 MME as precipitant at pH 7.0 and 17°C. Crystals have the symmetry of space group R32 (unit-cell parameters a = b = 136.83, c = 99.82 A, gamma = 120°). Two molecules are expected in the asymmetric unit. The crystals diffract to 2.4 A resolution using the laboratory X-ray source and are suitable for crystal structure determination; vapour diffusion using PEG 2000 MME as precipitant at pH 7.0 and 17°C. The crystals have the symmetry of space group R32 (unit-cell parameters a = b = 136.83, c = 99.82 A, gamma = 120°). Two molecules in the asymmetric unit. The crystals diffract to 2.4 A resolution
Names used: Acot7; long-chain acyl-CoA thioesterase

Durgan, D.J.; Smith, J.K.; Hotze, M.A.; Egbejimi, O.; Cuthbert, K.D.; Zaha, V.G.; Dyck, J.R.; Abel, E.D.; Young, M.E. Distinct transcriptional regulation of long-chain acyl-CoA synthetase isoforms and cytosolic thioesterase 1 in the rodent heart by fatty acids and insulin (2006), Am. J. Physiol., 290, H2480-H2497.
Organisms: Rattus norvegicus
Natural substrates and products: differential regulation of distinct ACSl isoforms at the transcriptional level
Source tissue: heart (differential regulation of distinct ACSl isoforms at the transcriptional level)
Names used: ACSL

Yang, J.W.; Czech, T.; Yamada, J.; Csaszar, E.; Baumgartner, C.; Slavc, I.; Lubec, G. Aberrant cytosolic acyl-CoA thioester hydrolase in hippocampus of patients with mesial temporal lobe epilepsy (2004), Amino Acids, 27, 269-275.
Organisms: Homo sapiens
Localisation: cytosol
Source tissue: hippocampus (cytosolic acyl-CoA thioester hydrolases are deranged in hippocampus of patients with mesial temperal lobe epilepsy)
Names used: BACH

Takagi, M.; Kawabe, K.; Suga, T.; Yamada, J. A 50-kDa isoform of mouse brain acyl-CoA hydrolase: expression and molecular properties (2004), Arch. Biochem. Biophys., 429, 100-105.
Organisms: Mus musculus
Source tissue: brain (localized exclusively in neurons); neuron
Names used: 50-kDa BACH

Takagi, M.; Ohtomo, T.; Hiratsuka, K.; Kuramochi, Y.; Suga, T.; Yamada, J. Localization of a long-chain acyl-CoA hydrolase in spermatogenic cells in mice (2006), Arch. Biochem. Biophys., 446, 161-166.
Organisms: Mus musculus
Protein: Acot7 (Q91V12)
Natural substrates and products: the enzyme plays a role in spermatogenesis
Source tissue: no activity in spermatogonia; spermatid; spermatocyte; testis (before postnatal day 10 the enzyme is detected at very low levels, the enzyme content rapidly increases from postnatal day 14 and reaches maximal levels at postnatal day 21, remaining high until at least postnatal day 70)
Names used: BACH

Maciel, F.C.; Maloberti, P.; Neuman, I.; Cano, F.; et al. An arachidonic acid-preferring acyl-CoA synthetase is a hormone-dependent and obligatory protein in the sifnal transduction pathway of steroidogenic hormones (2005), J. Mol. Endocrinol., 34, 655-666.
Organisms: Mus musculus
Substrates and products: arachidonoyl-CoA + H2O -> CoA + arachidonate
Source tissue: Leydig cell; Y-1 cell (ACS4 is rapidly induced by adrenocorticotropin and cAMP in Y1 adrenocortical cells)
Names used: ACS4

Takagi, M.; Suto, F.; Suga, T.; Yamada, J. Sterol regulatory element-binding protein-2 modulates human brain acyl-CoA hydrolase gene transcription (2005), Mol. Cell. Biochem., 275, 199-206.
Organisms: Homo sapiens
Natural substrates and products: sterol regulatory element-binding protein-2 modulates human brain acyl-CoA hydrolase gene transcription
Source tissue: brain

Lee, L.C.; Lee, Y.L.; Leu, R.J.; Shaw, J.F. Functional role of catalytic triad and oxyanion hole-forming residues on enzyme activity of Escherichia coli thioesterase I/protease I/phospholipase L1 (2006), Biochem. J., 397, 69-76.
Organisms: Escherichia coli
Protein: tesA (P0ADA1)
Substrates and products: lauroyl-CoA + H2O -> CoA + laurate; N-carbobenzoxy-L-tyrosine p-nitrophenyl ester + H2O -> N-carbobenzoxy-L-tyrosine + p-nitrophenol; p-nitrophenyl butyrate + H2O -> p-nitrophenol + butyrate
KM: 0.043 mM for N-carbobenzoxy-L-tyrosine p-nitrophenyl ester (37°C, pH 7, mutant enzyme D154A); 0.044 mM for N-carbobenzoxy-L-tyrosine p-nitrophenyl ester (37°C, pH 7, mutant enzyme N73A); 0.059 mM for lauroyl-CoA (37°C, pH 7, mutant enzyme D154A); 0.06 mM for N-carbobenzoxy-L-tyrosine p-nitrophenyl ester (37°C, pH 7, mutant enzyme G44A); 0.061 mM for N-carbobenzoxy-L-tyrosine p-nitrophenyl ester (37°C, pH 7, mutant enzyme, S10A); 0.075 mM for lauroyl-CoA (37°C, pH 7, mutant enzyme G44A); 0.085 mM for lauroyl-CoA (37°C, pH 7, mutant enzyme N73A); 0.127 mM for lauroyl-CoA (37°C, pH 7, mutant enzyme, S10A); 0.146 mM for lauroyl-CoA (37°C, pH 7, wild-type enzyme); 0.174 mM for N-carbobenzoxy-L-tyrosine p-nitrophenyl ester (37°C, pH 7, wild-type enzyme); 0.61 mM for p-nitrophenyl butyrate (37°C, pH 7, mutant enzyme H157A); 0.87 mM for p-nitrophenyl butyrate (37°C, pH 7, wild-type enzyme); 1.1 mM for p-nitrophenyl butyrate (37°C, pH 7, mutant enzyme G44A); 1.55 mM for p-nitrophenyl butyrate (37°C, pH 7, mutant enzyme S10A); 1.66 mM for p-nitrophenyl butyrate (37°C, pH 7, mutant enzyme N73A); 1.88 mM for p-nitrophenyl butyrate (37°C, pH 7, mutant enzyme D154A)
kcat: for N-carbobenzoxy-L-tyrosine p-nitrophenyl ester (37°C, pH 7, mutant enzyme D154A); 0.0093 s-1 for p-nitrophenyl butyrate (37°C, pH 7, mutant enzyme H157A); 0.02 s-1 for N-carbobenzoxy-L-tyrosine p-nitrophenyl ester (37°C, pH 7, mutant enzyme, S10A); 0.031-0.51 s-1 for N-carbobenzoxy-L-tyrosine p-nitrophenyl ester (37°C, pH 7, mutant enzyme G44A); 0.052-2.1 s-1 for lauroyl-CoA (37°C, pH 7, wild-type enzyme); 0.057 s-1 for lauroyl-CoA (37°C, pH 7, mutant enzyme, S10A); 0.16 s-1 for p-nitrophenyl butyrate (37°C, pH 7, mutant enzyme S10A); 0.41 s-1 for p-nitrophenyl butyrate (37°C, pH 7, mutant enzyme N73A); 0.45 s-1 for lauroyl-CoA (37°C, pH 7, mutant enzyme D154A); 0.55 s-1 for p-nitrophenyl butyrate (37°C, pH 7, wild-type enzyme); 0.77 s-1 for lauroyl-CoA (37°C, pH 7, mutant enzyme G44A); 1.14 s-1 for lauroyl-CoA (37°C, pH 7, mutant enzyme N73A); 3.16 s-1 for p-nitrophenyl butyrate (37°C, pH 7, mutant enzyme G44A); 5.98 s-1 for p-nitrophenyl butyrate (37°C, pH 7, mutant enzyme D154A); 6.44 s-1 for N-carbobenzoxy-L-tyrosine p-nitrophenyl ester (37°C, pH 7, mutant enzyme D154A); 7.71 s-1 for N-carbobenzoxy-L-tyrosine p-nitrophenyl ester (37°C, pH 7, mutant enzyme G44A); 7.81 s-1 for N-carbobenzoxy-L-tyrosine p-nitrophenyl ester (37°C, pH 7, mutant enzyme N73A); 10.13 s-1 for lauroyl-CoA (37°C, pH 7, wild-type enzyme); 11.99 s-1 for p-nitrophenyl butyrate (37°C, pH 7, mutant enzyme N73A); 15.29 s-1 for p-nitrophenyl butyrate (37°C, pH 7, wild-type enzyme); 23.8 s-1 for N-carbobenzoxy-L-tyrosine p-nitrophenyl ester (37°C, pH 7, wild-type enzyme); 88.99 s-1 for N-carbobenzoxy-L-tyrosine p-nitrophenyl ester (37°C, pH 7, wild-type enzyme)
Variants: D154A (kcat/KM for p-nitrophenyl butyrate is 18% of wild-type value. kcat/KM for lauroyl-CoA is 11% of wild-type value. kcat/KM for N-carbobenzoxy-L-tyrosine p-nitrophenyl ester is 29% of wild-type value); G44A (kcat/KM for p-nitrophenyl butyrate is 16% of wild-type value. kcat/KM for lauroyl-CoA is 15% of wild-type value. kcat/KM for N-carbobenzoxy-L-tyrosine p-nitrophenyl ester is 25% of wild-type value); H157A (kcat/KM for p-nitrophenyl butyrate is 0.09% of wild-type value); N73A (kcat/KM for p-nitrophenyl butyrate is 41% of wild-type value. kcat/KM for lauroyl-CoA is 19% of wild-type value. kcat/KM for N-carbobenzoxy-L-tyrosine p-nitrophenyl ester is 35% of wild-type value); S10A (kcat/KM for p-nitrophenyl butyrate is 0.57% of wild-type value. kcat/KM for lauroyl-CoA is 0.6% of wild-type value. kcat/KM for N-carbobenzoxy-L-tyrosine p-nitrophenyl ester is 0.06% of wild-type value)
Names used: TAP; thioesterase I (multifunctional enzyme with thioesterase, esterase, arylesterase, protease and lysophospholipase activities)

Lee, L.; Liaw, Y.; Lee, Y.; Shaw, J. Enhanced preference for pi-bond containing substrates is correlated to Pro110 in the substrate-binding tunnel of Escherichia coli thioesterase I/protease I/lysophospholipase L1 (2007), Biochim. Biophys. Acta, 1774, 959-967.
Organisms: Escherichia coli
Protein: tesA (P0ADA1)
Substrates and products: lauroyl-CoA + H2O -> CoA + laurate; stearoyl-CoA + H2O -> CoA + stearate
KM: 0.073 mM for lauroyl-CoA (mutant enzyme P110A/L109P); 0.113 mM for lauroyl-CoA (mutant enzyme P110A); 0.146 mM for lauroyl-CoA (native enzyme); 0.185 mM for lauroyl-CoA (mutant enzyme L109P)
kcat: 0.052-2.1 s-1 for lauroyl-CoA (native enzyme); 0.57 s-1 for lauroyl-CoA (mutant enzyme L109P); 0.84 s-1 for lauroyl-CoA (mutant enzyme P110A/L109P); 3.8 s-1 for lauroyl-CoA (mutant enzyme P110A); 10.13 s-1 for lauroyl-CoA (native enzyme)
Variants: L109P (mutation shifts the substrate-preference from medium-to-long acyl chains to shorter acyl-chains of triglyceride and p-nitrophenyl ester, and increases the preference for aromatic-amino acid-derived esters. kcat for lauroyl-CoA is 17.8fold lower than wild-type value, Km-value for lauroyl-CoA is 1.3fold higher than wild-type value); P110A (kcat for lauroyl-CoA is 2.7fold lower than wild-type value, Km-value for lauroyl-CoA is 1.3fold lower than wild-type value); P110A/L109P (kcat for lauroyl-CoA is 12fold lower than wild-type value, Km-value for lauroyl-CoA is 2fold lower than wild-type value)
Names used: thioesterase I/protease I/lysophospholipase L1 (multifunctional enzyme with thioesterase, esterase, arylesterase, protease and lysophospholipase activities)

Hunt, M.C.; Greene, S.; Hultenby, K.; Svensson, L.T.; Engberg, S.; Alexson, S.E. Alternative exon usage selectively determines both tissue distribution and subcellular localization of the acyl-CoA thioesterase 7 gene products (2007), Cell. Mol. Life Sci., 64, 1558-1570.
Organisms: Mus musculus
Protein: SV/129 male and female mice
Localisation: cytosol (strongly decreased levels of ACOT7 activity and protein in cytosol in patients diagnosed with fatty acid oxidation defects); mitochondrion (strongly decreased levels of ACOT7 activity and protein in mitochondria in patients diagnosed with fatty acid oxidation defects)
Source tissue: adipose tissue (brown and white, weak expression of Acot7 in male mice); brain (Acot7 is expressed mainly in brain and testis of male mice. In female mice, mRNA expression of Acot7 isoforms is highest in brain, lung, kidney, heart and ovary); heart (moderate expression in male mice. In female mice, mRNA expression of Acot7 isoforms is highest in brain, lung, kidney, heart and ovary); kidney (weak expression of Acot7 in male mice); liver (weak expression of Acot7 in male mice); lung (moderate expression in male mice. In female mice, mRNA expression of Acot7 isoforms is highest in brain, lung, kidney, heart and ovary); Acot7 gene is expressed as multiple isoforms in a tissue-specific manner. Expression in tissues other than brain and testis is likely to play important roles in fatty acid metabolism. Identification of five possible first exons in mouse Acot7 (Acot7ae). All five first exons are transcribed in a tissue-specific manner; muscle (weak expression of Acot7 in male mice); ovary (in female mice, mRNA expression of Acot7 isoforms is highest in brain, lung, kidney, heart and ovary); spleen (weak expression of Acot7 in male mice); testis (Acot7 is expressed mainly in brain and testis of male mice)
Names used: Acot7; acyl-CoA thioesterase 7; brain acyl-CoA hydrolase; CTE-II; CTE-IIa; long chain acyl-CoA thioester hydrolase

Wang, F.; Langley, R.; Gulten, G.; Wang, L.; Sacchettini, J.C. Identification of a type III thioesterase reveals the function of an operon crucial for Mtb virulence (2007), Chem. Biol., 14, 543-551.
Organisms: Mycobacterium tuberculosis, Mycobacterium tuberculosis H37Rv
Protein: fcoT (P9WM67) [Mycobacterium tuberculosis, Mycobacterium tuberculosis H37Rv]
Substrates and products: benzoyl-CoA + H2O -> CoA + benzoate [Mycobacterium tuberculosis]; crotonyl-CoA + H2O -> CoA + crotonate [Mycobacterium tuberculosis, Mycobacterium tuberculosis H37Rv]; dodecanoyl-CoA + H2O -> CoA + dodecanoate [Mycobacterium tuberculosis, Mycobacterium tuberculosis H37Rv]; hexanoyl-CoA + H2O -> CoA + hexanoate [Mycobacterium tuberculosis, Mycobacterium tuberculosis H37Rv]; lauroyl-CoA + H2O -> CoA + laurate [Mycobacterium tuberculosis]; palmitoyl-CoA + H2O -> CoA + palmitate [Mycobacterium tuberculosis, Mycobacterium tuberculosis H37Rv]; stearoyl-CoA + H2O -> CoA + stearate [Mycobacterium tuberculosis, Mycobacterium tuberculosis H37Rv]
KM: 0.01187 mM for palmitoyl-CoA (pH 7.5) [Mycobacterium tuberculosis]; 0.01913 mM for dodecanoyl-CoA (pH 7.5) [Mycobacterium tuberculosis]; 0.03852 mM for lauroyl-CoA (pH 7.5) [Mycobacterium tuberculosis]; 0.06318 mM for hexanoyl-CoA (pH 7.5) [Mycobacterium tuberculosis]; 0.08735 mM for crotonyl-CoA (pH 7.5) [Mycobacterium tuberculosis]; 0.1028 mM for stearoyl-CoA (pH 7.5) [Mycobacterium tuberculosis]; 0.272 mM for benzoyl-CoA (pH 7.5) [Mycobacterium tuberculosis]
kcat: 0.004 s-1 for benzoyl-CoA (pH 7.5) [Mycobacterium tuberculosis]; 0.0078 s-1 for crotonyl-CoA (pH 7.5) [Mycobacterium tuberculosis]; 0.01 s-1 for dodecanoyl-CoA (pH 7.5) [Mycobacterium tuberculosis]; 0.012 s-1 for hexanoyl-CoA (pH 7.5) [Mycobacterium tuberculosis]; 0.015 s-1 for lauroyl-CoA (pH 7.5) [Mycobacterium tuberculosis]; 0.019 s-1 for stearoyl-CoA (pH 7.5) [Mycobacterium tuberculosis]; 0.037 s-1 for palmitoyl-CoA (pH 7.5) [Mycobacterium tuberculosis]
Variants: E77Q (mutation decreased the enzyme activity to less than 10fold of wild-type) [Mycobacterium tuberculosis]; H72A (mutation decreased the enzyme activity to less than 10fold of wild-type) [Mycobacterium tuberculosis]; N74A (mutation abolishes the activity of the enzyme) [Mycobacterium tuberculosis]; N83A (mutation decreased the enzyme activity to less than 10fold of wild-type) [Mycobacterium tuberculosis]; Y33F (mutation abolishes the activity of the enzyme) [Mycobacterium tuberculosis]; Y66F (mutation abolishes the activity of the enzyme) [Mycobacterium tuberculosis]; Y87F (mutation decreased the enzyme activity to less than 10fold of wild-type) [Mycobacterium tuberculosis]
pH optimum: 7-8.5 (below pH 7 there is no detectable activity. In the range of pH 78.5, the activity shows a linear phase and reaches a plateau at pH 8.5) [Mycobacterium tuberculosis]
pH range: 7-8.5 (below pH 7 there is no detectable activity. In the range of pH 78.5, the activity shows a linear phase and reaches a plateau at pH 8.5) [Mycobacterium tuberculosis]
Crystal structure: hanging-drop vapor-diffusion method, crystal structure to 2.3 A resolution. FcoT crystals, produced in the presence of the substrate dodecenoyl-CoA, are cubic and belong to space group I2(1)3, with one molecule in the asymmetric unit [Mycobacterium tuberculosis]
Cloning: expression in Escherichia coli [Mycobacterium tuberculosis]
Names used: FcoT [Mycobacterium tuberculosis]; long-chain fatty acyl-CoA thioesterase [Mycobacterium tuberculosis]

Hunt, M.C.; Rautanen, A.; Westin, M.A.; Svensson, L.T.; Alexson, S.E. Analysis of the mouse and human acyl-CoA thioesterase (ACOT) gene clusters shows that convergent, functional evolution results in a reduced number of human peroxisomal ACOTs (2006), FASEB J., 20, 1855-1864.
Organisms: Homo sapiens
Protein: ACOT2 (P49753), ACOT1 (Q86TX2)
Substrates and products: decanoyl-CoA + H2O -> CoA + decanoate; dodecanoyl-CoA + H2O -> CoA + dodecanoate; eicosanoyl-CoA + H2O -> CoA + eicosanoic acid; hexadecanoyl-CoA + H2O -> CoA + hexadecanoate; octadecanoyl-CoA + H2O -> CoA + octadecanoate; oleoyl-CoA + H2O -> CoA + oleic acid; palmitoleoyl-CoA + H2O -> CoA + palmitoleic acid; tetradecanoyl-CoA + H2O -> CoA + tetradecanoate
KM: 0.0016 mM for tetradecanoyl-CoA; 0.002 mM for hexadecanoyl-CoA; 0.002 mM for eicosanoyl-CoA; 0.0024 mM for palmitoleoyl-CoA; 0.0024 mM for octadecanoyl-CoA; 0.0028 mM for tetradecanoyl-CoA; 0.0028 mM for octadecanoyl-CoA; 0.0036 mM for hexadecanoyl-CoA; 0.0036 mM for dodecanoyl-CoA; 0.0041 mM for oleoyl-CoA; 0.0045 mM for palmitoleoyl-CoA; 0.0048 mM for eicosanoyl-CoA; 0.0061 mM for oleoyl-CoA; 0.0358 mM for decanoyl-CoA; 0.0403 mM for decanoyl-CoA; 0.089 mM for dodecanoyl-CoA
Localisation: cytosol; mitochondrion
Source tissue: heart (strong expression); heart (strong expression. ACOT2 is much more strongly expressed than ACOT1); kidney (strong expression); liver (strong expression); liver (strong expression. ACOT2 is much more strongly expressed than ACOT1); muscle (strong expression); muscle (strong expression. ACOT2 is much more strongly expressed than ACOT1); pancreas (weak expression); placenta (weak expression)
Names used: Acot1; ACOT2; acyl-CoA thioesterase 1; acyl-CoA thioesterase 2; acyl-coenzyme A thioester hydrolase 2a; CTE-I; CTE-Ia; CTE-Ib; long-chain acyl-CoA thioesterase 2; ZAP128